pyrimidine deoxyribonucleotides de novo biosynthesis III (MetaCyc pathway; reactions matched in BKMS-react)

1. dUTP + H2O = dUMP + diphosphate
   enzyme: dUTP diphosphatase (EC 3.6.1.23) [Homo sapiens DUT; Mus musculus Dut; Saccharomyces cerevisiae S288C DUT1; Escherichia coli K-12 dut, nudI; Arabidopsis thaliana DUT; Bacillus subtilis subsp. subtilis str. 168 yncF, yosS]; ATP diphosphatase (EC 3.6.1.8) [Escherichia coli K-12 mazG]; nucleotide diphosphatase (EC 3.6.1.9) [Homo sapiens ASMTL, ENPP1, ENPP3, NUDT15; Mus musculus Enpp1, Enpp3, Nudt15; Saccharomyces cerevisiae S288C NPP1, NPP2, YOR111W; Escherichia coli K-12 yhdE, nudI; Bacillus subtilis subsp. subtilis str. 168 maf]
   note: natural substrates
   ids: KEGG R02100; MetaCyc DUTP-PYROP-RXN; SABIO-RK 365; BRENDA BR22764
2. ADP + dUTP = ATP + dUDP
   enzyme: nucleoside-diphosphate kinase (EC 2.7.4.6) [Homo sapiens CMPK2, AK1, AK4, AK5, AK7, AK8, AK9, CMPK1, NME6, NME1, NME2, NME3; Mus musculus Cmpk2, Ak1, Ak4, Ak5, Ak7, Ak8, Ak9, Cmpk1, Nme6, Nme1, Nme2, Nme3; Saccharomyces cerevisiae S288C YNK1; Escherichia coli K-12 ndk; Arabidopsis thaliana NDK1, NDPK2, NDPK3, NDK4, At1g17410; Bacillus subtilis subsp. subtilis str. 168 ndk]
   note: natural substrates
   ids: KEGG R02331; MetaCyc DUDPKIN-RXN; SABIO-RK 421; BRENDA BS387815
3. ATP + thiamine phosphate = ADP + thiamine diphosphate
   enzyme: thymidine kinase (EC 2.7.1.21) [Homo sapiens TK1, TK2; Mus musculus Tk1, Tk2; Escherichia coli K-12 tdk; Arabidopsis thaliana TK1A, TK1B; Bacillus subtilis subsp. subtilis str. 168 tdk]; T2-induced deoxynucleotide kinase (EC 2.7.4.12); (deoxy)nucleoside-phosphate kinase (EC 2.7.4.13); thiamine-phosphate kinase (EC 2.7.4.16) [Escherichia coli K-12 thiL; Bacillus subtilis subsp. subtilis str. 168 thiL]; adenylate kinase (EC 2.7.4.3) [Homo sapiens AK1, AK2, AK5, AK6, AK7, AK8; Mus musculus Ak1, Ak2, Ak5, Ak6, Ak7, Ak8; Saccharomyces cerevisiae S288C ADK1, FAP7; Escherichia coli K-12 adk; Arabidopsis thaliana ADK, At5g47840, ADK2, ADK1, At5g35170, At2g39270, AAK6, At3g01820; Bacillus subtilis subsp. subtilis str. 168 adk]; nucleoside-phosphate kinase (EC 2.7.4.4) [Homo sapiens AK1, AK4, AK9; Mus musculus Ak1, Ak4, Ak9]; guanylate kinase (EC 2.7.4.8) [Homo sapiens GUK1; Mus musculus Guk1; Saccharomyces cerevisiae S288C GUK1; Escherichia coli K-12 gmk; Arabidopsis thaliana GK-1, GK-2, GK3; Bacillus subtilis subsp. subtilis str. 168 gmk]; dTMP kinase (EC 2.7.4.9) [Homo sapiens DTYMK; Mus musculus Dtymk; Saccharomyces cerevisiae S288C CDC8; Escherichia coli K-12 tmk; Arabidopsis thaliana ZEU1; Bacillus subtilis subsp. subtilis str. 168 tmk]
   note: natural substrates
   ids: KEGG R00617,R02094; MetaCyc DTMPKI-RXN,THI-P-KIN-RXN; SABIO-RK 1007,14622,91; BRENDA BR47844,BR48076
4. CTP + H2O + H+/in = CDP + phosphate + H+/out
   enzyme: nucleoside-triphosphate phosphatase (EC 3.6.1.15) [Homo sapiens SMPDL3A, DDX20, ENTPD4, ENTPD7, NTPCR; Mus musculus Smpdl3a, Ddx20, Entpd4, Entpd7, Ntpcr; Bacillus subtilis subsp. subtilis str. 168 ygaC]; thiamine-triphosphatase (EC 3.6.1.28) [Homo sapiens THTPA; Mus musculus Thtpa]; adenosinetriphosphatase (EC 3.6.1.3); apyrase (EC 3.6.1.5) [Homo sapiens ENTPD1, ENTPD2, ENTPD3, ENTPD8; Mus musculus Entpd1, Entpd2, Entpd3, Entpd8; Saccharomyces cerevisiae S288C YND1; Arabidopsis thaliana APY1, APY2, APY3, APY4, APY5, APY6, APY7]; nucleoside diphosphate phosphatase (EC 3.6.1.6) [Homo sapiens CANT1, ENTPD4, ENTPD5, ENTPD6; Mus musculus Cant1, Entpd4, Entpd5, Entpd6; Bacillus subtilis subsp. subtilis str. 168 ygaC]; nucleotide diphosphatase (EC 3.6.1.9) [Homo sapiens ASMTL, ENPP1, ENPP3, NUDT15; Mus musculus Enpp1, Enpp3, Nudt15; Saccharomyces cerevisiae S288C NPP1, NPP2, YOR111W; Escherichia coli K-12 yhdE, nudI; Bacillus subtilis subsp. subtilis str. 168 maf]; ATP-independent RNA helicase (EC 3.6.1.B17); RNA helicase (EC 3.6.4.13) [Homo sapiens AQR, DDX19A, DDX19B, DDX10, DDX17, DDX18, DDX1, DDX20, DDX21, DDX23, DDX24, DDX25; Mus musculus Aqr, Ddx19a, Ddx10, Ddx17, Ddx18, Ddx1, Ddx20, Ddx21, Ddx24, Ddx25, Ddx27, Ddx28; Saccharomyces cerevisiae S288C SLH1, BRR2, DBP10, DBP1, DBP2, DBP3, HCA4, DBP5, DBP6, DBP7, DBP8, DBP9; Escherichia coli K-12 dbpA, deaD, hrpA, hrpB, rhlB, rhlE, srmB; Arabidopsis thaliana At2g47680, At3g62310, At1g27900, At3g26560, MEE29, At4g16680, At4g18465, At4g01020, At5g10370, FAS4, At2g35920, At1g48650; Bacillus subtilis subsp. subtilis str. 168 cshA, cshB, dbpA, yfmL]; chaperonin ATPase (protein-folding, protecting from aggregation, protein stabilizing) (EC 3.6.4.B10); archaeal flagellar ATPase (EC 3.6.4.B6); proteasome ATPase (EC 5.6.1.5); DNA 5'-3' helicase (EC 5.6.2.3) [Homo sapiens DDX11, DNA2, ERCC2, BRIP1, HELB, TWNK, PIF1, UPF1, SETX, IGHMBP2, ZGRF1; Mus musculus Ddx11, Dna2, Ercc2, Brip1, Helb, Twnk, Pif1, Upf1, Setx, Ighmbp2, Zgrf1; Saccharomyces cerevisiae S288C CHL1, DNA2, HCS1, PIF1, RAD3, NAM7, RRM3, SEN1; Escherichia coli K-12 dinG, dnaB, recD, traI, yoaA; Arabidopsis thaliana XPD, JHS1, UPF1, At1g30680; Bacillus subtilis subsp. subtilis str. 168 dnaC, recD2, ypvA]; DNA 3'-5' helicase (EC 5.6.2.4) [Homo sapiens ASCC3, BLM, POLQ, ERCC3, FBH1, HELQ, HFM1, MCM8, MCM9, RECQL, RECQL4, RECQL5; Mus musculus Ascc3, Blm, Ercc3, Fbh1, Helq, Hfm1, Mcm8, Mcm9, Recql, Recql4, Recql5, Wrn; Saccharomyces cerevisiae S288C HFM1, HMI1, HRQ1, MPH1, SSL2, SGS1, SRS2; Escherichia coli K-12 helD, lhr, priA, recB, recG, recQ, rep, uvrD; Arabidopsis thaliana MCM8, MCM9, MER3, RECG1, RECQL2, RECQL1, RECQL3, RECQL4A, RECQL4B, RECQL5, RECQSIM, SRS2; Bacillus subtilis subsp. subtilis str. 168 addA, mrfA, pcrA, priA, recG, recQ, recS, yjcD]; H+-transporting two-sector ATPase (EC 7.1.2.2) [Homo sapiens ATP5F1B, ATP6V1A; Mus musculus Atp5f1b, Atp6v1a; Saccharomyces cerevisiae S288C ATP2, VMA1; Escherichia coli K-12 atpA, atpD, fliI; Arabidopsis thaliana atpA, At5g08670, At5g08690, At5g08680, atpB, VHA-A, YMF19; Bacillus subtilis subsp. subtilis str. 168 atpA, atpD, fliI]; ABC-type xenobiotic transporter (EC 7.6.2.2) [Homo sapiens ABCA3, ABCB5, ABCG2, ABCB1, ABCC1, ABCC2, ABCC3, ABCC4, ABCC5, ABCC10, ABCC11, RALBP1; Mus musculus Abca3, Abcb5, Abcg2, Abcb1a, Abcb1b, Abcc1, Abcc2, Abcc3, Abcc4, Abcc5, Abcc10, Ralbp1; Escherichia coli K-12 mdlA, mdlB; Arabidopsis thaliana ABCC10, ABCC11, ABCC12, ABCC13, ABCC14, ABCC15, ABCC1, ABCC2, ABCC3, ABCC4, ABCC5, ABCC6]; acid phosphatase (EC 3.1.3.2) [Homo sapiens ACP7, ACP5, ACP1, ACP2, ACP3; Mus musculus Acp7, Acp5, Acp1, Acp2, Acp3; Saccharomyces cerevisiae S288C PHO3, PHO5, PHO11, PHO12, DIA3, LTP1; Escherichia coli K-12 aphA; Arabidopsis thaliana PAP10, PAP11, PAP12, PAP13, PAP15, PAP17, PAP18, PAP19, PAP20, PAP21, PAP22, PAP23]; 5'-nucleotidase (EC 3.1.3.5) [Homo sapiens NT5C1A, NT5C1B, NT5C3A, NT5C3B, NT5C2, NT5E, ACP3; Mus musculus Nt5c1a, Nt5c1b, Nt5c3a, Nt5c3b, Nt5c2, Nt5e, Acp3; Saccharomyces cerevisiae S288C SMN1; Escherichia coli K-12 nagD, surE, ushA, yjjG, yrfG; Bacillus subtilis subsp. subtilis str. 168 yfkN, suhB, yutF]; 3-phytase (EC 3.1.3.8) [Bacillus subtilis subsp. subtilis str. 168 phy]; 2',3'-cyclic-nucleotide 2'-phosphodiesterase (EC 3.1.4.16) [Escherichia coli K-12 cpdB; Bacillus subtilis subsp. subtilis str. 168 yfkN, ymdB]; 2',3'-cyclic-nucleotide 3'-phosphodiesterase (EC 3.1.4.37) [Homo sapiens CNP; Mus musculus Cnp; Saccharomyces cerevisiae S288C CPD1; Arabidopsis thaliana At4g18930]
   note: natural substrates
   ids: KEGG R00569; MetaCyc RXN-12195; SABIO-RK 209; BRENDA BS141413
5. CDP + reduced thioredoxin = dCDP + oxidized thioredoxin + H2O
   enzyme: ribonucleoside-diphosphate reductase (EC 1.17.4.1) [Homo sapiens RRM1, RRM2B, RRM2; Mus musculus Rrm1, Rrm2b, Rrm2; Saccharomyces cerevisiae S288C RNR1, RNR2, RNR3, RNR4; Escherichia coli K-12 nrdA, nrdB, nrdE, nrdF; Arabidopsis thaliana RNR2B, RNR1, RNR2A, TSO2; Bacillus subtilis subsp. subtilis str. 168 nrdEB, nrdE, nrdF, yosP]; ribonucleoside-triphosphate reductase (thioredoxin) (EC 1.17.4.2)
   note: natural substrates
   ids: KEGG R02024; MetaCyc CDPREDUCT-RXN; SABIO-RK 240; BRENDA BS287792
6. UDP + reduced thioredoxin = dUDP + oxidized thioredoxin + H2O
   enzyme: ribonucleoside-diphosphate reductase (EC 1.17.4.1) [Homo sapiens RRM1, RRM2B, RRM2; Mus musculus Rrm1, Rrm2b, Rrm2; Saccharomyces cerevisiae S288C RNR1, RNR2, RNR3, RNR4; Escherichia coli K-12 nrdA, nrdB, nrdE, nrdF; Arabidopsis thaliana RNR2B, RNR1, RNR2A, TSO2; Bacillus subtilis subsp. subtilis str. 168 nrdEB, nrdE, nrdF, yosP]; ribonucleoside-triphosphate reductase (thioredoxin) (EC 1.17.4.2)
   note: natural substrates, generic
   ids: KEGG R02018; MetaCyc UDPREDUCT-RXN; BRENDA BS287795
7. ATP + dTDP = ADP + dTTP
   enzyme: nucleoside-diphosphate kinase (EC 2.7.4.6) [Homo sapiens CMPK2, AK1, AK4, AK5, AK7, AK8, AK9, CMPK1, NME6, NME1, NME2, NME3; Mus musculus Cmpk2, Ak1, Ak4, Ak5, Ak7, Ak8, Ak9, Cmpk1, Nme6, Nme1, Nme2, Nme3; Saccharomyces cerevisiae S288C YNK1; Escherichia coli K-12 ndk; Arabidopsis thaliana NDK1, NDPK2, NDPK3, NDK4, At1g17410; Bacillus subtilis subsp. subtilis str. 168 ndk]
   note: natural substrates
   ids: KEGG R02093; MetaCyc DTDPKIN-RXN; SABIO-RK 423; BRENDA BS358250
8. 5,10-methylenetetrahydrofolate + dUMP + NADPH + H+ = dTMP + tetrahydrofolate + NADP+
   enzyme: dihydrofolate reductase (EC 1.5.1.3) [Homo sapiens DHFR2, DHFR; Mus musculus Dhfr; Saccharomyces cerevisiae S288C DFR1; Escherichia coli K-12 folA, folM; Arabidopsis thaliana THY-1, THY-2; Bacillus subtilis subsp. subtilis str. 168 dfrA]; thymidylate synthase (FAD) (EC 2.1.1.148)
   note: natural substrates
   ids: KEGG R06613; MetaCyc RXN-8850; SABIO-RK 7840; BRENDA BR47450
9. ATP + dCDP = ADP + dCTP
   enzyme: nucleoside-diphosphate kinase (EC 2.7.4.6) [Homo sapiens CMPK2, AK1, AK4, AK5, AK7, AK8, AK9, CMPK1, NME6, NME1, NME2, NME3; Mus musculus Cmpk2, Ak1, Ak4, Ak5, Ak7, Ak8, Ak9, Cmpk1, Nme6, Nme1, Nme2, Nme3; Saccharomyces cerevisiae S288C YNK1; Escherichia coli K-12 ndk; Arabidopsis thaliana NDK1, NDPK2, NDPK3, NDK4, At1g17410; Bacillus subtilis subsp. subtilis str. 168 ndk]
   note: natural substrates
   ids: KEGG R02326; MetaCyc DCDPKIN-RXN; SABIO-RK 422; BRENDA BS358245
Gene names in square brackets are Swiss-Prot proteins with that EC number.